Left side:
- D-galactose [D-galactopyranose] (inside): CHEBI:4139; formula C6H12O6, charge 0; SMILES OC[C@H]1OC(O)[C@H](O)[C@@H](O)[C@H]1O
Right side:
- D-galactose [D-galactopyranose] (outside): CHEBI:4139; formula C6H12O6, charge 0; SMILES OC[C@H]1OC(O)[C@H](O)[C@@H](O)[C@H]1O
Reaction SMILES (left to right): OC[C@H]1OC(O)[C@H](O)[C@@H](O)[C@H]1O>>OC[C@H]1OC(O)[C@H](O)[C@@H](O)[C@H]1O
Status: approved, transport across a membrane, chemically balanced.

Enzymes curated in Swiss-Prot (24 proteins, 18 organisms):
- Homo sapiens (Human): SLC2A2, Solute carrier family 2, facilitated glucose transporter member 2 (P11168; experimental; PMID:8457197); SLC2A3, Solute carrier family 2, facilitated glucose transporter member 3 (P11169; experimental; PMID:8457197)
- Oryza sativa subsp. japonica (Rice): SWEET1B, Bidirectional sugar transporter SWEET1b (Q60EC2; experimental; PMID:38183427)
- Plasmodium falciparum (isolate 3D7): HT1, Hexose transporter 1 (Q7KWJ5; physiological direction right-to-left; experimental; PMID:31996846)
- Toxoplasma gondii: GT1, Hexose transporter 1 (Q8MUM2; physiological direction right-to-left; experimental; PMID:19617561)
- Bos taurus (Bovine): SLC2A2, Solute carrier family 2, facilitated glucose transporter member 2 (P58351; by similarity); SLC2A3, Solute carrier family 2, facilitated glucose transporter member 3 (P58352; by similarity)
- Canis lupus familiaris (Dog) (Canis familiaris): SLC2A3, Solute carrier family 2, facilitated glucose transporter member 3 (P47842; by similarity)
- Gallus gallus (Chicken): SLC2A3, Solute carrier family 2, facilitated glucose transporter member 3 (P28568; by similarity); SLC2A2, Solute carrier family 2, facilitated glucose transporter member 2 (Q90592; by similarity)
- Mus musculus (Mouse): Slc2a2, Solute carrier family 2, facilitated glucose transporter member 2 (P14246; by similarity); Slc2a3, Solute carrier family 2, facilitated glucose transporter member 3 (P32037; by similarity)
- Oryctolagus cuniculus (Rabbit): SLC2A3, Solute carrier family 2, facilitated glucose transporter member 3 (Q9XSC2; by similarity)
- Oryza sativa subsp. indica (Rice): SWEET1B, Bidirectional sugar transporter SWEET1b (B8AYH1; by similarity)
- Ovis aries (Sheep): SLC2A3, Solute carrier family 2, facilitated glucose transporter member 3 (P47843; by similarity)
- Plasmodium knowlesi: HT1, Hexose transporter 1 (Q8I762; physiological direction right-to-left; by similarity)
- Plasmodium vivax: HT1, Hexose transporter 1 (Q700M0; physiological direction right-to-left; by similarity)
- Plasmodium vivax (strain Brazil I): HT1, Hexose transporter 1 (A0A0J9SZQ5; physiological direction right-to-left; by similarity)
- Plasmodium yoelii yoelii: HT1, Hexose transporter 1 (Q7RR38; physiological direction right-to-left; by similarity)
- Pongo abelii (Sumatran orangutan) (Pongo pygmaeus abelii): SLC2A3, Solute carrier family 2, facilitated glucose transporter member 3 (Q5R608; by similarity)
- Rattus norvegicus (Rat): Slc2a2, Solute carrier family 2, facilitated glucose transporter member 2 (P12336; by similarity); Slc2a3, Solute carrier family 2, facilitated glucose transporter member 3 (Q07647; by similarity)
- Sus scrofa (Pig): SLC2A2, Solute carrier family 2, facilitated glucose transporter member 2 (O62786; by similarity); SLC2A3, Solute carrier family 2, facilitated glucose transporter member 3 (O62787; by similarity)

Literature: PMID:19617561, PMID:31996846, PMID:8457197

These participants make up RHEA:34915: D-galactose(in) = D-galactose(out)
